Caption: Schematic diagram of the molecular mechanism underlying MALAT1-mediated inactivation of YAP signaling in the inhibition of uveal melanoma cell viability. YAP, yes-associated protein; MALAT1, metastasis-associated lung adenocarcinoma transcript 1; ROS, reactive oxygen species; LDH, lactate dehydrogenase.
Paper: Artesunate combined with verteporfin inhibits uveal melanoma by regulation of the MALAT1/yes-associated protein signaling pathway. Xudong Jiu, et al. Oncol Lett. 2021 Aug;22(2):597. PMC8228376, F5
Pathway figure: Artesunate combined with verteporfin inhibits uveal melanoma by regulation of the MALAT1/yes-associated protein signaling pathway
